Organism: Pseudomonas aeruginosa (strain ATCC 15692 / DSM 22644 / CIP 104116 / JCM 14847 / LMG 12228 / 1C / PRS 101 / PAO1)

Sub-pathway: prephenate from chorismate
Step 1 of 1: Monofunctional chorismate mutase, gene aroQ (PA5184), UniProt Q9HU05, EC 5.4.99.5
  chorismate = prephenate [RHEA:13897] PMID:11532214
  Location: Periplasm
  Function: Catalyzes the Claisen rearrangement of chorismate to prephenate. The joint presence of this enzyme together with cyclohexadienyl dehydratase and aromatic aminotransferase in the periplasmic compartment comprises a complete three-step chorismate to phenylalanine pathway and accounts for the so called hidden overflow pathway to phenylalanine in P.aeruginosa, in which two possible routes for it exists, namely either via phenylpyruvate or L-arogenate.
  Evidence for the pathway: by similarity
Step 1 of 1: Bifunctional chorismate mutase/prephenate dehydratase, gene pheA (PA3166), UniProt Q9HZ67, EC 5.4.99.5, 4.2.1.51
  chorismate = prephenate [RHEA:13897]
  prephenate + H(+) = 3-phenylpyruvate + CO2 + H2O [RHEA:21648]
  Location: Cytoplasm
  Function: Catalyzes the Claisen rearrangement of chorismate to prephenate and the decarboxylation/dehydration of prephenate to phenylpyruvate.
  Evidence for the pathway: by similarity

Pathway: prephenate biosynthesis (metabolic intermediate biosynthesis) in Pseudomonas aeruginosa (strain ATCC 15692 / DSM 22644 / CIP 104116 / JCM 14847 / LMG 12228 / 1C / PRS 101 / PAO1).
